Organism: Homo sapiens
Source: UniProt tissue, tissue

Members (2):
- PIK3C2A, PIK3C2B

Category: Transitional epithelia